2-propenyl-thiohydroximate-O-sulfate (cpd23267) in ModelSEED biochemistry

formula C4H5NO4S2, charge -2, mass 197.0; SMILES C=CCC(=S)[N-]OS(=O)(=O)[O-]; InChIKey FEDLMHLKOANYIC-UHFFFAOYSA-L

Synonyms: (Z)-N-(sulfonatooxy)prop-2-enimidothioate; N-(sulfonatooxy)prop-2-enimidothioate; N-(sulfonatooxy)prop-2-enimidothioic acid

MetaCyc CPD-12139; ChEBI 183062

Formed in:
- H2O + Sinigrin <=> H+ + alpha-D-Glucose + 2-propenyl-thiohydroximate-O-sulfate (rxn21468, EC 3.2.1.147)
- H2O + Sinigrin <=> D-Glucose + H+ + 2-propenyl-thiohydroximate-O-sulfate (rxn48230)
Consumed in:
- 2-propenyl-thiohydroximate-O-sulfate => Sulfate + 2-(thiiran-2-yl)acetonitrile (rxn41221, EC 4.99.1.M5)
- 2-propenyl-thiohydroximate-O-sulfate => Sulfate + Allyl isothiocyanate (rxn43499)
- 2-propenyl-thiohydroximate-O-sulfate => Sulfate + S + 3-butenylnitrile (rxn44397)
- 2-propenyl-thiohydroximate-O-sulfate => Sulfate + allyl thiocyanate (rxn56691)